Organism: Bifidobacterium longum subsp. infantis (strain ATCC 15697 / DSM 20088 / JCM 1222 / NCTC 11817 / S12)

Member: Pyridoxal 5'-phosphate synthase subunit PdxS, gene pdxS (Blon_1994), UniProt B7GUB5, EC 4.3.3.6
  aldehydo-D-ribose 5-phosphate + D-glyceraldehyde 3-phosphate + L-glutamine = pyridoxal 5'-phosphate + L-glutamate + phosphate + 3 H2O + H(+) [RHEA:31507]
  Evidence for the pathway: by sequence model

Pathway: pyridoxal 5'-phosphate biosynthesis (cofactor biosynthesis) in Bifidobacterium longum subsp. infantis (strain ATCC 15697 / DSM 20088 / JCM 1222 / NCTC 11817 / S12).
